Relations of Homo sapiens CREB3 in Comparative Toxicogenomics Database, through Pathway Commons
Pathway Commons computed the links between genes from records about chemicals. Many just mean that two genes share a chemical or a treatment in the cited papers.

CREB3 is affected by Aroclor 1254 [PMID 16934159]; CGP 52608 [PMID 28238834]; Copper [PMID 30911355]; Delta(9)-tetrahydrocannabinol [PMID 29691375]; N(alpha)-methyl-L-tryptophan [PMID 31054353]; Selenium [PMID 19244175]; Vitamin E [PMID 19244175]; aflatoxin B1 [PMID 27153756]; all-trans-retinoic acid [PMID 15498508, 33167477]; bis(2-ethylhexyl) phthalate [PMID 31163220]; bisphenol A [PMID 30352284]; butanal [PMID 26079696]; calcitriol [PMID 21592394]; cannabidiol [PMID 30096889]; carbamazepine [PMID 25979313]; chelator [PMID 30911355]; cyclosporin A [PMID 20106945, 27989131]; doxorubicin [PMID 29803840]; geraniol [PMID 27683099]; methylarsonous acid [PMID 20886546]; sarin [PMID 19522546]; sodium arsenite [PMID 20886546]; tamibarotene [PMID 15498508]; testosterone [PMID 21592394]; valproic acid [PMID 17292431, 23179753, 25979313].
CREB3 is in a complex with RORA.